Relations of Homo sapiens NCAM2 in Comparative Toxicogenomics Database, through Pathway Commons
Pathway Commons computed the links between genes from records about chemicals. Many just mean that two genes share a chemical or a treatment in the cited papers.

NCAM2 has its expression controlled by NOG [PMID 27188386].
NCAM2 is affected by 17beta-estradiol [PMID 21185374]; Arsenic Trioxide [PMID 26705709]; CGP 52608 [PMID 28238834]; N-methyl-4-phenylpyridinium [PMID 24810058]; aflatoxin B1 [PMID 27153756]; all-trans-retinoic acid [PMID 21934132, 23724009]; arsenite(3-) [PMID 23974009]; atrazine [PMID 22378314]; benzo[a]pyrene [PMID 21714911, 27901495]; bisphenol A [PMID 31601247]; bisphenol F [PMID 31601247]; cadmium atom [PMID 35301059]; dorsomorphin [PMID 27188386]; ethylparaben [PMID 37690743]; fulvestrant [PMID 31601247]; gold molecular entity [PMID 34973136]; ivermectin [PMID 32959892]; lead(0) [PMID 28903495]; rotenone [PMID 28374803, 29955902]; sodium arsenite [PMID 25879800, 29301061, 29361514, 34032870]; sulforaphane [PMID 26833863]; sunitinib [PMID 31533062]; tunicamycin [PMID 22378314]; urethane [PMID 28818685]; valproic acid [PMID 26272509, 27188386, 28001369].
NCAM2 is in a complex with RORA.